Type: protein
Organism: Homo sapiens

Targets:
1. [this protein] up-regulates the activity of CLIP1 by binding. PMID 19638411
2. [this protein] up-regulates the activity of CLIP2 by binding. PMID 15631994
3. [this protein] up-regulates the activity of IQGAP1 by binding. PMID 19638411
4. [this protein] up-regulates the activity of MAPRE1 by binding. PMID 19638411

Regulator: CLASP2
Identifier: O75122
Protein name: CLIP-associating protein 2